Events in order:
1. Molecular initiating event: Activation, Nicotinic acetylcholine receptor [molecular level]
2. Key event: Increase, Mitochondrial dysfunction [cellular level]
3. Key event: Altered, Ca2+-calmodulin activated signal transduction [cellular level]
4. Key event: Impairment, Learning and memory [individual level]
5. Key event: Abnormal, Foraging activity and behavior [individual level]
6. Key event: Weakened, Colony [population level]
7. Adverse outcome: Death/Failure, Colony [population level]

Causal links:
- Activation, Nicotinic acetylcholine receptor leads to Increase, Mitochondrial dysfunction (adjacent)
- Increase, Mitochondrial dysfunction leads to Altered, Ca2+-calmodulin activated signal transduction (adjacent)
- Altered, Ca2+-calmodulin activated signal transduction leads to Impairment, Learning and memory (adjacent)
- Impairment, Learning and memory leads to Abnormal, Foraging activity and behavior (adjacent)
- Abnormal, Foraging activity and behavior leads to Weakened, Colony (adjacent)
- Weakened, Colony leads to Death/Failure, Colony (adjacent)
- Activation, Nicotinic acetylcholine receptor leads to Impairment, Learning and memory (non-adjacent)

Taxa (evidence): Honey bee

Name: Nicotinic acetylcholine receptor activation contributes to abnormal foraging and leads to colony death/failure 1
Adverse outcome pathway 77, AOP-Wiki. Short name: nAChR activation - colony death 1

Evidence for chemical initiation (Activation, Nicotinic acetylcholine receptor):
Text from LaLone et al. (2017) Weight of evidence evaluation of a network of adverse outcome pathways linking activaiton of the nicotinic acetylcholine receptor in honey bees to colony death. Science of the Total Environment 584-585, 751-775:
"The nicotinoids and neonicotinoids are both agonists of the nAChR
(Tomizawa and Casida, 2003); however, neonicotinoids are the primary
chemicals considered in the AOPs relevant to bees.
The potency of a nAChR agonist is dependent on the receptor subunit
composition, structurally important amino acid residues at the
binding site, and the ionization status of the chemical at physiological
pH (Tomizawa and Casida, 2003; Dani and Bertrand, 2007). For example,
nicotine is a classical vertebrate nAChR agonist; however, it has relatively
low affinity (and insecticidal activity) for the invertebrate
nAChR. Due to ionization, nicotine is poor at passing though the ion-impermeable
barrier surrounding the insect central nervous system(CNS;
Tomizawa and Casida, 2003). Conversely, non-ionizable neonicotinoids
readily translocate into the insect CNS and have high affinity for the
nAChR (e.g., Drosophila nAChR IC50 4.6 nM imidacloprid), with limited
or no binding activity to vertebrate nAChR (Tomizawa and Casida,
2003). Various studies have demonstrated that similarities and differences
in key amino acid residues in the ligand binding domain across
species can lead to structural and binding site differences that dictate
chemical interaction with the receptor (Dani and Bertrand, 2007;
Matsuda et al., 2009; Tomizawa and Casida, 2009; Jones and Sattelle,
2010; LaLone et al., 2016). Due to the intended insecticidal action of
neonicotinoids, a growing number of studies have been conducted to
evaluate potential adverse effects in non-target species such as honey
bees exposed to neonicotinoids, particularly imidacloprid, clothianidin,
and thiamethoxam. Some of the results of these studies are included
in subsequent AOP descriptions."